MNXR179763: dihydroflavonol 4-reductase (dihydrokaempferol 4-reductase) (DFR)

Reaction: (2R,3R)-dihydroquercetin + NADPH = Leucocyanidin + NADP(+)
Not balanced or not checked.
Compounds:
- (2R,3R)-dihydroquercetin (MNXM1370060; chebi:17948), C15H12O7, charge 0, SMILES O=C1C2=C(O)C=C(O)C=C2O[C@H](C2=CC=C(O)C(O)=C2)[C@H]1O
- NADPH (MNXM738702; chebi:57783), C21H26N7O17P3, charge -4, SMILES NC(=O)C1=CN([C@@H]2O[C@H](COP(=O)([O-])OP(=O)([O-])OC[C@H]3O[C@@H](N4C=NC5=C4N=CN=C5N)[C@H](OP(=O)([O-])[O-])[C@@H]3O)[C@@H](O)[C@H]2O)C=CC1
- Leucocyanidin (MNXM499488; seedM:cpd29841)
- NADP(+) (MNXM5; chebi:58349), C21H25N7O17P3, charge -3, SMILES NC(=O)C1=CC=C[N+]([C@@H]2O[C@H](COP(=O)([O-])OP(=O)([O-])OC[C@H]3O[C@@H](N4C=NC5=C4N=CN=C5N)[C@H](OP(=O)([O-])[O-])[C@@H]3O)[C@@H](O)[C@H]2O)=C1
EC numbers: 1.1.1.219 (dihydroflavanol 4-reductase)

The same reaction in each source database:
- ModelSEED rxn31372 (dihydroflavonol 4-reductase (dihydrokaempferol 4-reductase) (DFR); R_R03636_c): NADPH + Taxifolin = NADP + Leucocyanidin
